MNXR116660: RXN-11029.c

Reaction: UDP (MNXM1102128) + Dec-PP-[beta-D-GlcNAc-(1->4)]-MurNAc-L-Ala-gamma-D-Glu-meso-DAP-D-Ala-D-Ala (MNXM12365) + H(+) (MNXM1) = UDP-N-acetyl-alpha-D-glucosamine (MNXM1104529) + Dec-PP-MurNAc-L-Ala-gamma-D-Glu-meso-DAP-D-Ala-D-Ala (MNXM12379)
Mass and charge balanced.
Compounds:
- UDP (MNXM1102128; chebi:58223), C9H11N2O12P2, charge -3, SMILES O=C1C=CN([C@@H]2O[C@H](COP(=O)([O-])OP(=O)([O-])[O-])[C@@H](O)[C@H]2O)C(=O)N1
- Dec-PP-[beta-D-GlcNAc-(1->4)]-MurNAc-L-Ala-gamma-D-Glu-meso-DAP-D-Ala-D-Ala (MNXM12365; metacycM:CPD-11998), C90H144N8O28P2, charge -4, SMILES CC(=O)N[C@H]1[C@H](O[C@H]2[C@H](O[C@H](C)C(=O)N[C@@H](C)C(=O)N[C@H](CCC(=O)N[C@@H](CCC[C@@H]([NH3+])C(=O)[O-])C(=O)N[C@H](C)C(=O)N[C@H](C)C(=O)[O-])C(=O)[O-])[C@@H](NC(C)=O)[C@@H](OP(=O)([O-])OP(=O)([O-])OC/C=C(/C)CC/C=C(/C)CC/C=C(/C)CC/C=C(/C)CC/C=C(/C)CC/C=C(/C)CC/C=C(/C)CC/C=C(\C)CC/C=C(\C)CCC=C(C)C)O[C@@H]2CO)O[C@H](CO)[C@@H](O)[C@@H]1O
- H(+) (MNXM1; mnx:PROTON), H, charge 1, SMILES [H+]
- UDP-N-acetyl-alpha-D-glucosamine (MNXM1104529; chebi:57705), C17H25N3O17P2, charge -2, SMILES CC(=O)N[C@H]1[C@@H](OP(=O)([O-])OP(=O)([O-])OC[C@H]2O[C@@H](N3C=CC(=O)NC3=O)[C@H](O)[C@@H]2O)O[C@H](CO)[C@@H](O)[C@@H]1O
- Dec-PP-MurNAc-L-Ala-gamma-D-Glu-meso-DAP-D-Ala-D-Ala (MNXM12379; metacycM:CPD-11997), C82H131N7O23P2, charge -4, SMILES CC(=O)N[C@H]1[C@@H](OP(=O)([O-])OP(=O)([O-])OC/C=C(/C)CC/C=C(/C)CC/C=C(/C)CC/C=C(/C)CC/C=C(/C)CC/C=C(/C)CC/C=C(/C)CC/C=C(\C)CC/C=C(\C)CCC=C(C)C)O[C@H](CO)[C@@H](O)[C@@H]1O[C@H](C)C(=O)N[C@@H](C)C(=O)N[C@H](CCC(=O)N[C@@H](CCC[C@@H]([NH3+])C(=O)[O-])C(=O)N[C@H](C)C(=O)N[C@H](C)C(=O)[O-])C(=O)[O-]
EC numbers: 2.4.1.227 (undecaprenyldiphospho-muramoylpentapeptide beta-N-acetylglucosaminyltransferase)

The same reaction in each source database:
- MetaCyc RXN-11029: Dec-PP-MurNAc-L-Ala-gamma-D-Glu-meso-DAP-D-Ala-D-Ala + UDP-N-acetyl-alpha-D-glucosamine => H+ + Dec-PP-[beta-D-GlcNAc-(1->4)]-MurNAc-L-Ala-gamma-D-Glu-meso-DAP-D-Ala-D-Ala + UDP
- ModelSEED rxn21323 (RXN-11029.c): UDP-N-acetylglucosamine + N-acetylmuramoyl-pentapeptide-diphospho-decaprenol = UDP + GlcNAc-(1->4)-MurNAc-pentapeptide-diphospho-decaprenol
